MNXR158089: Formation of Tauroursodeoxycholate

Reaction: H(+) (MNXM1) + CoA (MNXM727276) + tauroursodeoxycholate (MNXM730341) = taurine (MNXM282) + ursodeoxycholoyl-CoA (MNXM722419)
Mass and charge balanced.
EC numbers: 2.3.1.65 (bile acid-CoA:amino acid N-acyltransferase)

The same reaction in each source database:
- BiGG HC02195c (Formation of Tauroursodeoxycholate): Coenzyme A + H+ + Tauroursodeoxycholate = Taurine C2H7NO3S + Ursodeoxycholyl Coenzyme A
- MetaCyc RXN-21376: ursodeoxycholoyl-CoA + taurine => tauroursodeoxycholate + coenzyme A + H+
- VMH HC02195c: Taurine + Ursodeoxycholyl Coenzyme A => h + Coenzyme A + tauroursodeoxycholate
